Regulator: ATM (ATM serine/threonine kinase) (part 2 of 2)
Species: Homo sapiens
Database: CollecTRI2
Regulator class: candidate transcription cofactor
Content: signed links from curated resources and from text mining of abstracts (ExTRI2); counts in brackets are statements of an increase or a decrease

Repressed targets, continued:
- CFLAR (CASP8 and FADD like apoptosis regulator): ExTRI2, TRRUST (1 up, 2 down); PMID 19351839, 20876284
- COX8A (cytochrome c oxidase subunit 8A): ExTRI2; PMID 21266166
- CSE1L (chromosome segregation 1 like): ExTRI2; PMID 31435664
- CYP46A1 (cytochrome P450 family 46 subfamily A member 1): ExTRI2; PMID 30343341
- DNAH8 (dynein axonemal heavy chain 8): ExTRI2; PMID 27903966, 32757690
- DPYD (dihydropyrimidine dehydrogenase): ExTRI2; PMID 28851987
- DUSP1 (dual specificity phosphatase 1): ExTRI2, TRRUST (1 up, 1 down); PMID 17178844
- DUSP6 (dual specificity phosphatase 6): ExTRI2; PMID 36806557
- ECT2 (epithelial cell transforming 2): ExTRI2; PMID 27074761
- EIF2A (eukaryotic translation initiation factor 2A): ExTRI2; PMID 18283338
- EIF4EBP1 (eukaryotic translation initiation factor 4E binding protein 1): ExTRI2; PMID 19364503
- EZH2 (enhancer of zeste 2 polycomb repressive complex 2 subunit): ExTRI2; PMID 35160302, 24162653
- FABP4 (fatty acid binding protein 4): ExTRI2; PMID 24986598
- FANCD2 (FA complementation group D2): ExTRI2 (3 up, 2 down); PMID 37020276, 21466974, 31025879, 37483094
- FASLG (Fas ligand): ExTRI2; PMID 12505357
- FBXO46 (F-box protein 46): ExTRI2; PMID 30171069
- FOS (Fos proto-oncogene, AP-1 transcription factor subunit): ExTRI2 (1 up, 1 down); PMID 23681803, 12496286, 11173133
- FOXM1 (forkhead box M1): ExTRI2, TRRUST (3 up, 3 down); PMID 21518729, 35835838
- FTH1 (ferritin heavy chain 1): ExTRI2; PMID 31320750
- FTL (ferritin light chain): ExTRI2; PMID 31320750
- GADD45A (growth arrest and DNA damage inducible alpha): ExTRI2, TRRUST (5 up, 4 down); PMID 20164679, 10910365, 23382544, 23939379, 23808769, 17942393, 14609732
- GDF15 (growth differentiation factor 15): ExTRI2 (1 up, 1 down); PMID 23017582
- HAMP (hepcidin antimicrobial peptide): ExTRI2; PMID 21292994
- HMGB2 (high mobility group box 2): ExTRI2; PMID 29487276
- HMOX1 (heme oxygenase 1): ExTRI2 (3 up, 2 down); PMID 25592228, 11278277, 21292994
- HSP90AA1 (heat shock protein 90 alpha family class A member 1): ExTRI2; PMID 27903966
- HSPA1B (heat shock protein family A (Hsp70) member 1B): ExTRI2; PMID 16189515
- HSPA4 (heat shock protein family A (Hsp70) member 4): ExTRI2; PMID 27903966
- HSPA5 (heat shock protein family A (Hsp70) member 5): ExTRI2; PMID 19302790
- HUWE1 (HECT, UBA and WWE domain containing E3 ubiquitin protein ligase 1): ExTRI2; PMID 26711340
- IDH2 (isocitrate dehydrogenase (NADP(+)) 2): ExTRI2; PMID 29660504
- IFI27 (interferon alpha inducible protein 27): ExTRI2; PMID 37174688
- IGF1 (insulin like growth factor 1): ExTRI2 (2 up, 1 down); PMID 21460853
- IGHD (immunoglobulin heavy constant delta): ExTRI2; PMID 16427010
- IL12A (interleukin 12A): ExTRI2; PMID 23460736
- IL23A (interleukin 23 subunit alpha): ExTRI2 (1 up, 8 down); PMID 26403661, 23460736
- IL9 (interleukin 9): ExTRI2; PMID 23460736
- ISG15 (ISG15 ubiquitin like modifier): ExTRI2 (0 up, 4 down); PMID 37174688, 28535250, 21298066
- ITPR1 (inositol 1,4,5-trisphosphate receptor type 1): ExTRI2 (2 up, 1 down); PMID 32123907, 37830614
- JUN (Jun proto-oncogene, AP-1 transcription factor subunit): ExTRI2 (3 up, 2 down); PMID 10489901, 17804421, 15159397, 12496286, 23435430
- KMT2A (lysine methyltransferase 2A): ExTRI2; PMID 28477129, 21177254
- KPNA2 (karyopherin subunit alpha 2): ExTRI2 (2 up, 1 down); PMID 31920336
- KRT8 (keratin 8): ExTRI2; PMID 11003672
- LAG3 (lymphocyte activating 3): ExTRI2 (1 up, 2 down); PMID 37857190
- LARP7 (La ribonucleoprotein 7, transcriptional regulator): ExTRI2 (1 up, 2 down); PMID 33663221
- LDHA (lactate dehydrogenase A): ExTRI2 (0 up, 2 down); PMID 30400006, 34637921
- LGALS9 (galectin 9): ExTRI2; PMID 36778120
- LIG3 (DNA ligase 3): ExTRI2 (1 up, 1 down); PMID 24342190
- LINC-PINT (long independently transcribed non-coding RNA, p53 induced transcript): ExTRI2; PMID 33963177
- MBL3P (mannose-binding lectin family member 3, pseudogene): ExTRI2; PMID 10678863
- MDM2 (MDM2 proto-oncogene): ExTRI2 (4 up, 4 down); PMID 16943424, 16335257, 12138177, 32148392, 17616632, 12813460, 34621741, 11331603 and 6 more
- MDM4 (MDM4 regulator of p53): ExTRI2; PMID 31821699
- MIR335 (microRNA 335): ExTRI2; PMID 23696749
- MITF (melanocyte inducing transcription factor): ExTRI2; PMID 37236596
- MTOR (mechanistic target of rapamycin kinase): ExTRI2 (3 up, 5 down); PMID 25210801, 23993957, 32983965, 24100703, 23128467, 22225791, 31114366, 21191146 and 1 more
- MYC (MYC proto-oncogene, bHLH transcription factor): ExTRI2 (4 up, 3 down); PMID 23776433, 36640339, 25937285, 18426604
- NFE2L2 (NFE2 like bZIP transcription factor 2): ExTRI2 (1 up, 1 down); PMID 16863997, 15289456
- NFKBIA (NFKB inhibitor alpha): ExTRI2; PMID 19079347
- NKX3-1 (NK3 homeobox 1): ExTRI2; PMID 23890999
- NOTCH1 (notch receptor 1): ExTRI2; PMID 31570763
- NOX4 (NADPH oxidase 4): ExTRI2 (1 up, 1 down); PMID 25646414, 24423613
- NTN1 (netrin 1): ExTRI2; PMID 37674118
- NUCLEOLIN (nucleolin multifunctional protein): ExTRI2; PMID 21499441
- NUP62 (nucleoporin 62): ExTRI2; PMID 36941082
- OASL (2'-5'-oligoadenylate synthetase like): ExTRI2; PMID 37174688
- OGA (O-GlcNAcase): ExTRI2 (1 up, 2 down); PMID 35795059
- OGT (O-linked N-acetylglucosamine (GlcNAc) transferase): ExTRI2 (1 up, 1 down); PMID 35795059
- PIM1 (Pim-1 proto-oncogene, serine/threonine kinase): ExTRI2 (1 up, 1 down); PMID 22282239
- PIM3 (Pim-3 proto-oncogene, serine/threonine kinase): ExTRI2; PMID 22282239
- PLK1 (polo like kinase 1): ExTRI2 (1 up, 8 down); PMID 11514540, 15611664, 15280449, 28607002, 20581453, 29262732
- PMAIP1 (phorbol-12-myristate-13-acetate-induced protein 1): TRRUST; PMID 20368352
- PPM1D (protein phosphatase, Mg2+/Mn2+ dependent 1D): ExTRI2 (0 up, 3 down); PMID 18333294, 22973056, 10553950
- PPP2CA (protein phosphatase 2 catalytic subunit alpha): ExTRI2; PMID 22466704
- PRDX1 (peroxiredoxin 1): ExTRI2 (0 up, 2 down); PMID 15289456, 16863997
- PRKAB1 (protein kinase AMP-activated non-catalytic subunit beta 1): ExTRI2; PMID 27047993
- PVR (PVR cell adhesion molecule): ExTRI2, TRRUST, SIGNOR (4 up, 1 down); PMID 21406724
- RAC1 (Rac family small GTPase 1): ExTRI2; PMID 30553448
- RAG1 (recombination activating 1): ExTRI2 (0 up, 2 down); PMID 23382544, 34965965
- RAG2 (recombination activating 2): ExTRI2 (0 up, 2 down); PMID 23382544, 25625798, 34965965
- RB1 (RB transcriptional corepressor 1): ExTRI2; PMID 30355646
- RBBP8 (RB binding protein 8, endonuclease): ExTRI2; PMID 23696749, 11689934, 34521752, 25771978
- RIF1 (replication timing regulatory factor 1): ExTRI2 (1 up, 1 down); PMID 15342490, 29203878, 28076794, 35416772, 31905950, 23333306
- RIGI (RNA sensor RIG-I): ExTRI2 (1 up, 1 down); PMID 25520509, 21336305
- RPL27A (ribosomal protein L27a): ExTRI2; PMID 32535367
- SIRT1 (sirtuin 1): ExTRI2; PMID 22735644, 24855208
- SIRT3 (sirtuin 3): ExTRI2; PMID 33273545
- SLC40A1 (solute carrier family 40 member 1): ExTRI2 (0 up, 2 down); PMID 31320750
- SLC7A11 (solute carrier family 7 member 11): ExTRI2 (1 up, 2 down); PMID 26469940, 31554642, 36724254
- SLTM (SAFB like transcription modulator): ExTRI2 (3 up, 1 down); PMID 37674118, 21464397
- SMAD3 (SMAD family member 3): ExTRI2; PMID 28799829
- SP1 (Sp1 transcription factor): TRRUST; PMID 11466608, 12926986
- STAT1 (signal transducer and activator of transcription 1): ExTRI2 (0 up, 2 down); PMID 21357441
- TBC1D1 (TBC1 domain family member 1): ExTRI2; PMID 30542240
- TBK1 (TANK binding kinase 1): ExTRI2; PMID 31101760
- TFRC (transferrin receptor): ExTRI2 (0 up, 2 down); PMID 16326028, 16959548
- TGFBR2 (transforming growth factor beta receptor 2): ExTRI2 (1 up, 1 down); PMID 31315051
- TH (tyrosine hydroxylase): ExTRI2 (1 up, 1 down); PMID 15009646, 21922345
- TNF (tumor necrosis factor): ExTRI2 (1 up, 2 down); PMID 37483094, 30654169, 33460779, 24884546
- TNFRSF11B (TNF receptor superfamily member 11b): ExTRI2; PMID 31748230
- TNFSF11 (TNF superfamily member 11): ExTRI2; PMID 31748230
- TOP1 (DNA topoisomerase I): ExTRI2 (0 up, 2 down); PMID 23626666
- TRAJ60 (T cell receptor alpha joining 60 (pseudogene)): ExTRI2; PMID 20566716, 23416051
- TREX2 (three prime repair exonuclease 2): ExTRI2; PMID 28057860
- TRIM24 (tripartite motif containing 24): ExTRI2; PMID 24820418
- TXLNG (taxilin gamma): ExTRI2; PMID 32665601
- USP2 (ubiquitin specific peptidase 2): ExTRI2 (1 up, 1 down); PMID 37830614
- USP7 (ubiquitin specific peptidase 7): ExTRI2 (0 up, 2 down); PMID 22361354, 22672935
- VEGFA (vascular endothelial growth factor A): ExTRI2, TRRUST (0 up, 2 down); PMID 20676049
- VIM (vimentin): ExTRI2 (2 up, 1 down); PMID 31100307, 11003672
- WIF1 (Wnt inhibitory factor 1): ExTRI2 (0 up, 3 down); PMID 25185156

Targets with no sign in the literature, given a positive sign by the database's default rules (113):
- ACLY (ATP citrate lyase): ExTRI2; PMID 28689661, 32641713
- ACTR8 (actin related protein 8): ExTRI2; PMID 29759113
- ALKBH5 (alkB homolog 5, RNA demethylase): ExTRI2; PMID 32429928
- ALOX12B (arachidonate 12-lipoxygenase, 12R type): ExTRI2; PMID 24070899
- APLF (aprataxin and PNKP like factor): ExTRI2, TRRUST; PMID 18077224
- AQP3 (aquaporin 3 (Gill blood group)): ExTRI2; PMID 24070899
- ATF2 (activating transcription factor 2): ExTRI2; PMID 20740050
- ATP6V1A (ATPase H+ transporting V1 subunit A): ExTRI2; PMID 32757690
- BACH1 (BTB domain and CNC homolog 1): ExTRI2; PMID 19022408
- BAP1 (BRCA1 associated deubiquitinase 1): ExTRI2; PMID 24894717
- BFSP2 (beaded filament structural protein 2): ExTRI2; PMID 37626928
- BIRC2 (baculoviral IAP repeat containing 2): ExTRI2; PMID 31819689
- BRCA2 (BRCA2 DNA repair associated): ExTRI2; PMID 34593815
- C1QBP (complement C1q binding protein): ExTRI2; PMID 18070599
- CASP14 (caspase 14): ExTRI2; PMID 24070899
- CCAR2 (cell cycle and apoptosis regulator 2): ExTRI2; PMID 26158765
- CCDC82 (coiled-coil domain containing 82): ExTRI2; PMID 26699800
- CCL2 (C-C motif chemokine ligand 2): ExTRI2; PMID 33460779
- CCNDBP1 (cyclin D1 binding protein 1): ExTRI2; PMID 35160302
- CD24 (CD24 molecule): ExTRI2; PMID 28418843
- CD276 (CD276 molecule): ExTRI2; PMID 32874188
- CDC25B (cell division cycle 25B): ExTRI2; PMID 16645841
- CDC6 (cell division cycle 6): ExTRI2; PMID 19154794
- CDT1 (chromatin licensing and DNA replication factor 1): ExTRI2; PMID 24280901
- CEP164 (centrosomal protein 164): ExTRI2; PMID 18283122
- CLDN1 (claudin 1): ExTRI2; PMID 24070899
- CLSPN (claspin): ExTRI2; PMID 15096610, 15707391
- CNTROB (centrobin, centriole duplication and spindle assembly protein): ExTRI2; PMID 31416397
- CSNK2A2 (casein kinase 2 alpha 2): ExTRI2; PMID 31635307
- CYP19A1 (cytochrome P450 family 19 subfamily A member 1): ExTRI2; PMID 27423512
- DAB2IP (DAB2 interacting protein): ExTRI2; PMID 25585815
- DCLRE1A (DNA cross-link repair 1A): ExTRI2; PMID 18848520, 19423708
- DDIAS (DNA damage induced apoptosis suppressor): ExTRI2; PMID 17515607
- DDX1 (DEAD-box helicase 1): ExTRI2; PMID 38096740
- DYNLL1 (dynein light chain LC8-type 1): ExTRI2; PMID 22167198
- ERBB2 (erb-b2 receptor tyrosine kinase 2): ExTRI2; PMID 25881002
- FOXO6 (forkhead box O6): ExTRI2; PMID 23754744
- FRMPD4 (FERM and PDZ domain containing 4): ExTRI2; PMID 37938627
- FUS (FUS DNA/RNA binding protein): ExTRI2; PMID 18620545
- GIT2 (GIT ArfGAP 2): ExTRI2; PMID 25605334, 28801458
- HDGF (heparin binding growth factor): ExTRI2; PMID 26699800
- HEXIM1 (HEXIM P-TEFb complex subunit 1): ExTRI2; PMID 33273553
- HJURP (Holliday junction recognition protein): ExTRI2; PMID 17823411
- HMGA1 (high mobility group AT-hook 1): ExTRI2; PMID 21339738, 26699800
- HNF4A (hepatocyte nuclear factor 4 alpha): ExTRI2; PMID 33503403
- IL10 (interleukin 10): ExTRI2; PMID 11956022, 20482524
- ING1 (inhibitor of growth family member 1): ExTRI2; PMID 17585055
- KHDRBS1 (KH RNA binding domain containing, signal transduction associated 1): ExTRI2; PMID 36010841
- KRAS (KRas proto-oncogene, GTPase): ExTRI2; PMID 38041093
- LPIN1 (lipin 1): ExTRI2; PMID 22055193
- MAD1L1 (mitotic arrest deficient 1 like 1): ExTRI2; PMID 24728176
- MAD2L2 (mitotic arrest deficient 2 like 2): ExTRI2; PMID 34803506, 31905950
- MAF (MAF bZIP transcription factor): ExTRI2; PMID 23741392
- MATR3 (matrin 3): ExTRI2; PMID 20421735, 21858232
- MCM3 (minichromosome maintenance complex component 3): ExTRI2; PMID 17244605
- MDC1 (mediator of DNA damage checkpoint 1): ExTRI2; PMID 21224259, 34948122, 31225475, 14519663, 22234878, 15784679, 14695167, 31905950 and 1 more
- MLLT1 (MLLT1 super elongation complex subunit): ExTRI2; PMID 25921070
- MPG (N-methylpurine DNA glycosylase): ExTRI2; PMID 25100205
- MTF1 (metal regulatory transcription factor 1): ExTRI2, TRRUST; PMID 12926986
- NOG (noggin): ExTRI2; PMID 23754744
- NPAT (nuclear protein, coactivator of histone transcription): ExTRI2; PMID 9205109
- NPDC1 (neural proliferation, differentiation and control 1): ExTRI2; PMID 16335257
- NUSAP1 (nucleolar and spindle associated protein 1): ExTRI2; PMID 21130744
- OGDH (oxoglutarate dehydrogenase): ExTRI2; PMID 21266166
- OXSR1 (oxidative stress responsive kinase 1): ExTRI2; PMID 26699800
- PABPN1 (poly(A) binding protein nuclear 1): ExTRI2; PMID 29253183
- PALB2 (partner and localizer of BRCA2): ExTRI2; PMID 27113759
- PAXIP1 (PAX interacting protein 1): ExTRI2; PMID 31905950
- PBK (PDZ binding kinase): ExTRI2, TRRUST; PMID 15220931
- PCNA (proliferating cell nuclear antigen): TRRUST; PMID 22362778
- POLL (DNA polymerase lambda): ExTRI2; PMID 28109743
- PPP2R1A (protein phosphatase 2 scaffold subunit Aalpha): ExTRI2; PMID 36434396
- PPP5C (protein phosphatase 5 catalytic subunit): ExTRI2; PMID 36012478
- PSMC1 (proteasome 26S subunit, ATPase 1): ExTRI2; PMID 18763865
- PSME3 (proteasome activator subunit 3): ExTRI2; PMID 22134242
- PTEN (phosphatase and tensin homolog): ExTRI2; PMID 31635307, 32216710
- PTS (6-pyruvoyltetrahydropterin synthase): ExTRI2; PMID 10608806
- PTTG1 (PTTG1 regulator of sister chromatid separation, securin): ExTRI2; PMID 16645841
- RAD17 (RAD17 checkpoint clamp loader component): ExTRI2; PMID 10608806, 17376776
- RANBP9 (RAN binding protein 9): ExTRI2; PMID 34778565
- RBMS3 (RNA binding motif single stranded interacting protein 3): ExTRI2; PMID 36010841
- RFWD3 (ring finger and WD repeat domain 3): ExTRI2; PMID 21558276
- RHOA (ras homolog family member A): ExTRI2; PMID 33546351
- RNF138 (ring finger protein 138): ExTRI2; PMID 27195665
- RNF168 (ring finger protein 168): ExTRI2; PMID 21552324, 31905950
- RPS6 (ribosomal protein S6): ExTRI2; PMID 22451389
- SESN2 (sestrin 2): ExTRI2; PMID 21389785
- SHKBP1 (SH3KBP1 binding protein 1): ExTRI2; PMID 20980256
- SMARCA4 (SWI/SNF related BAF chromatin remodeling complex subunit ATPase 4): ExTRI2; PMID 30317028, 24413084
- SMARCAL1 (SNF2 related chromatin remodeling annealing helicase 1): ExTRI2; PMID 30317028
- SMURF2 (SMAD specific E3 ubiquitin protein ligase 2): ExTRI2; PMID 33097595
- SOCS1 (suppressor of cytokine signaling 1): ExTRI2; PMID 23741392
- SOCS7 (suppressor of cytokine signaling 7): ExTRI2; PMID 17803907
- SPAG5 (sperm associated antigen 5): ExTRI2; PMID 21130744
- STK11 (serine/threonine kinase 11): ExTRI2; PMID 12234250, 15713674
- STON1 (stonin 1): ExTRI2; PMID 31291576
- TBC1D4 (TBC1 domain family member 4): ExTRI2; PMID 23724874
- TGM2 (transglutaminase 2): ExTRI2; PMID 22493284
- TIGAR (TP53 induced glycolysis regulatory phosphatase): ExTRI2; PMID 23861893
- TNFSF4 (TNF superfamily member 4): ExTRI2; PMID 18674748
- TOP2A (DNA topoisomerase II alpha): ExTRI2; PMID 23163762
- TRBV20OR9-2 (T cell receptor beta variable 20/OR9-2 (non-functional)): ExTRI2; PMID 23470994
- TRIM28 (tripartite motif containing 28): ExTRI2; PMID 19442252, 16862143, 22496453
- TRIM32 (tripartite motif containing 32): ExTRI2; PMID 37943659
- TTI2 (TELO2 interacting protein 2): ExTRI2; PMID 36012478
- UBQLN4 (ubiquilin 4): ExTRI2; PMID 34245648
- UIMC1 (ubiquitin interaction motif containing 1): ExTRI2; PMID 26699800
- UPF1 (UPF1 RNA helicase and ATPase): ExTRI2; PMID 15175154
- USP1 (ubiquitin specific peptidase 1): ExTRI2; PMID 31086816
- WRN (WRN RecQ like helicase): ExTRI2; PMID 10608806, 20802463
- XRCC4 (X-ray repair cross complementing 4): ExTRI2; PMID 25391321, 19339345
- ZNF420 (zinc finger protein 420): ExTRI2; PMID 20713054
- ZNF830 (zinc finger protein 830): ExTRI2; PMID 21191184
